BioModels BIOMD0000000927: Baker2017 - The role of cytokines, MMPs and fibronectin fragments osteoarthritis

Publication: PMID 28213682
Annotated as: NCIT:C39129, NCIT:C3293

Baker2017 - The role of cytokines, MMPs and fibronectin fragments osteoarthritis
This model is described in the article:
Mathematical modelling of cytokines, MMPs and fibronectin fragments in osteoarthritic cartilage.
Baker M, Brook BS, Owen MR.
J Math Biol 2017 Feb; :
Abstract:
Osteoarthritis (OA) is a degenerative disease which causes pain and stiffness in joints. OA progresses through excessive degradation of joint cartilage, eventually leading to significant joint degeneration and loss of function. Cytokines, a group of cell signalling proteins, present in raised concentrations in OA joints, can be classified into pro-inflammatory and anti-inflammatory groups. They mediate cartilage degradation through several mechanisms, primarily the up-regulation of matrix metalloproteinases (MMPs), a group of collagen-degrading enzymes. In this paper we show that the interactions of cytokines within cartilage have a crucial role to play in OA progression and treatment. We develop a four-variable ordinary differential equation model for the interactions between pro- and anti-inflammatory cytokines, MMPs and fibronectin fragments (Fn-fs), a by-product of cartilage degradation and up-regulator of cytokines. We show that the model has four classes of dynamic behaviour: homoeostasis, bistable inflammation, tristable inflammation and persistent inflammation. We show that positive and negative feedbacks controlling cytokine production rates can determine either a pre-disposition to OA or initiation of OA. Further, we show that manipulation of cytokine, MMP and Fn-fs levels can be used to treat OA, but we suggest that multiple treatment targets may be essential to halt or slow disease progression.

Compartments: Cartilage (size 1) BTO:0000206

Species
- p-Cytokines: symbol solution0; initial 0.18; NCIT:C20464; NCIT:C3137
- a-Cytokines: symbol solution1; initial 5; NCIT:C20464; NCIT:C28347
- MMP: symbol solution2; initial 0.55; NCIT:C18164
- Fragments: symbol solution3; initial 0.75; NCIT:C16581

Reactions
1. R_1: (nothing) => Fragments
   rate = compartmentOne * Function_for_R_1(Fdam, compartmentOne)
   NCIT:C41580
2. R_2: MMP => MMP + Fragments
   rate = compartmentOne * Function_for_R_2(compartmentOne, solution2)
   NCIT:C41580
3. R_3: Fragments => (nothing)
   rate = compartmentOne * Function_for_R_3(Gamma_f, compartmentOne, solution3)
4. R_4: (nothing) => MMP
   rate = compartmentOne * Function_for_R_4(Mbp, compartmentOne)
5. R_5: p-Cytokines => p-Cytokines + MMP
   rate = compartmentOne * Function_for_R_5(Mph, Mpp, compartmentOne, solution0)
6. R_6: MMP => (nothing)
   rate = compartmentOne * Function_for_R_6(Gamma_m, compartmentOne, solution2)
7. R_7: p-Cytokines => p-Cytokines + a-Cytokines
   rate = compartmentOne * Function_for_R_7(Aph, App, compartmentOne, solution0)
8. R_8: Fragments => a-Cytokines + Fragments
   rate = compartmentOne * Function_for_R_8(Afh, Afp, compartmentOne, solution3)
9. R_9: a-Cytokines => (nothing)
   rate = compartmentOne * Function_for_R_9(compartmentOne, solution1)
10. R_10: a-Cytokines => p-Cytokines + a-Cytokines
   rate = compartmentOne * Function_for_R_10(Pbp, compartmentOne, solution1)
   NCIT:C61559
11. R_11: p-Cytokines + a-Cytokines => 2 p-Cytokines + a-Cytokines
   rate = compartmentOne * Function_for_R_11(Ppp, compartmentOne, solution0, solution1)
   GO:0001819
12. R_12: a-Cytokines + Fragments => p-Cytokines + a-Cytokines + Fragments
   rate = compartmentOne * Function_for_R_12(Pfp, compartmentOne, solution1, solution3)
   GO:0001819
13. R_13: p-Cytokines => (nothing)
   rate = compartmentOne * Function_for_R_13(Gamma_p, compartmentOne, solution0)
   NCIT:C40678

Functions
- Function_for_R_4(Mbp, compartmentOne) = Mbp / compartmentOne
- Function_for_R_1(Fdam, compartmentOne) = Fdam / compartmentOne
- Function_for_R_13(Gamma_p, compartmentOne, solution0) = Gamma_p * solution0 / compartmentOne
- Function_for_R_12(Pfp, compartmentOne, solution1, solution3) = 1 / (1 + solution1^2) * Pfp / (1 + solution3^2) * solution3^2 / compartmentOne
- Function_for_R_6(Gamma_m, compartmentOne, solution2) = Gamma_m * solution2 / compartmentOne
- Function_for_R_3(Gamma_f, compartmentOne, solution3) = Gamma_f * solution3 / compartmentOne
- Function_for_R_7(Aph, App, compartmentOne, solution0) = App * 1 / (Aph^2 + solution0^2) * solution0^2 / compartmentOne
- Function_for_R_9(compartmentOne, solution1) = solution1 / compartmentOne
- Function_for_R_10(Pbp, compartmentOne, solution1) = Pbp / (1 + solution1^2) / compartmentOne
- Function_for_R_8(Afh, Afp, compartmentOne, solution3) = Afp * 1 / (Afh^2 + solution3^2) * solution3^2 / compartmentOne
- Function_for_R_11(Ppp, compartmentOne, solution0, solution1) = 1 / (1 + solution1^2) * Ppp / (1 + solution0^2) * solution0^2 / compartmentOne
- Function_for_R_5(Mph, Mpp, compartmentOne, solution0) = Mpp * 1 / (Mph^2 + solution0^2) * solution0^2 / compartmentOne
- Function_for_R_2(compartmentOne, solution2) = solution2 / compartmentOne

Parameters
Afh = 1; Afp = 10; Aph = 1; App = 10; Fdam = 0; Gamma_f = 1; Gamma_m = 1; Gamma_p = 1; Mbp = 0.01; Mph = 1; Mpp = 10; Pbp = 0.01
Pfp = 10; Ppp = 10

Events
- event: when time = 20, set solution0 = 0.1 * solution0